Possible Homo sapiens genes, matched automatically to the figure's text: MCTP1, HIF1A, RARB, MEF2C, BCL2

Caption: Downregulated miR-18b (miR-18b-5p) signaling pathway in fALS linked SOD1 mutation. A schematic diagram illustrates that downregulated miR-18b (miR-18b-5p) by SOD1 mutation directly increases Hif1α. Mef2c is controlled by overexpressed Hif1α. Increased Mef2c is related with miR-206 expression. Mctp1 and Rarb are downregulated by increased miR-206. Intracellular Ca2+ levels is increased by downregulated Mctp1 and Neuronal differentiation is reduced by downregulated Rarb. Apoptotic cell death is induced by prohibited Ca2+signaling and Neuronal differentiation. As a result, downregulated miR-18b-5p by SOD1 mutation leads to apoptotic cell death in fALS linked SOD1 mutation
Paper: Downregulated miR-18b-5p triggers apoptosis by inhibition of calcium signaling and neuronal cell differentiation in transgenic SOD1 (G93A) mice and SOD1 (G17S and G86S) ALS patients. Ki Yoon Kim, et al. Transl Neurodegener. 2020;9:23. PMC7328278, Fig. 8
Pathway figure: Downregulated miR-18b (miR-18b-5p) signaling pathway in fALS linked SOD1 mutation
